# centrosomal protein kizuna
KEGG ortholog K16539
Symbol: PLK1S1

Diseases
- Retinitis pigmentosa (H00527)

Functional classification
- KEGG Orthology (KO) > Brite Hierarchies > Protein families: genetic information processing > Chromosome and associated proteins
- Chromosome and associated proteins > Eukaryotic type > Centrosome formation proteins > Pericentriolar materials (PCM) > Centriolar satellite

Genes in model organisms
- Homo sapiens (human): KIZ
- Mus musculus (house mouse): Kiz
- Rattus norvegicus (rat): Kiz
- Danio rerio (zebrafish): kiz

References
- Oshimori N et al. Cep72 regulates the localization of key centrosomal proteins and proper bipolar spindle formation. EMBO J 28:2066-76 (2009) doi:10.1038/emboj.2009.161
- Oshimori N et al. The Plk1 target Kizuna stabilizes mitotic centrosomes to ensure spindle bipolarity. Nat Cell Biol 8:1095-101 (2006) doi:10.1038/ncb1474
